OptFlux repository model iCyj826: Phenylalanine metabolism
Organism: an organism that the file does not name
3 reactions and 5 genes.
The model file names no subsystems; reactions are grouped by the subsystem or pathway that their identifiers have in BiGG, VMH, KEGG or MetaCyc, so a group may be only a fragment of its pathway.

1. L-Phenylalanine:2-oxoglutarate aminotransferase, EC 2.6.1.58
   2-Oxoglutarate + L-Phenylalanine ⇌ L-Glutamate + Phenylpyruvate  (cytosol)
   Genes: Cyan7822_4839 or Cyan7822_5578 or Cyan7822_0269

2. acetaldehyde:NAD+ oxidoreductase (CoA-acetylating), EC 1.2.1.10
   NAD + CoA + Acetaldehyde ⇌ NADH + H+ + Acetyl-CoA  (cytosol)
   Genes: Cyan7822_1604

3. Succinyl-CoA:acetyl-CoA C-acyltransferase, EC 2.3.1.16
   Acetyl-CoA + Succinyl-CoA ⇌ CoA + 3-Oxoadipyl-CoA  (cytosol)
   Genes: Cyan7822_1326